PFY1, profilin (Saccharomyces cerevisiae S288c)

Lipid-related gene in the LIPID MAPS Proteome Database (LMP007423). Gene ID 854289. UniProt P07274.

Synonyms: CLS5; PRF1
Function: Binds to actin and affects the structure of the cytoskeleton. At high concentrations, profilin prevents the polymerization of actin, whereas it enhances it at low concentrations. By binding to PIP2, it inhibits the formation of IP3 and DG.
Similarity: Belongs to the profilin family
Similarity: Belongs to the profilin family. {ECO:0000305}.
Subcellular Location: Cytoplasm, cytoskeleton.
Subunit: Occurs in many kinds of cells as a complex with monomeric actin in a 1:1 ratio.
GO function: actin monomer binding (IDA); phosphatidylinositol-4,5-bisphosphate binding (IDA); proline-rich region binding (IDA)
GO process: actin cytoskeleton organization (IEA); intracellular transport (IGI); positive regulation of formin-nucleated actin cable assembly (IDA); sequestering of actin monomers (IDA)
GO component: cytoskeleton (IEA); cytosol (IDA); extrinsic component of plasma membrane (IDA)
Domains: PFN; Profilin_CS